Organism: Escherichia coli O6:K15:H31 (strain 536 / UPEC)

Sub-pathway: ADP-L-glycero-beta-D-manno-heptose from D-glycero-beta-D-manno-heptose 7-phosphate
Step 1 of 4: Bifunctional protein HldE, gene hldE (ECP_3141), UniProt Q0TD55, EC 2.7.1.167, 2.7.7.70
  D-glycero-beta-D-manno-heptose 7-phosphate + ATP = D-glycero-beta-D-manno-heptose 1,7-bisphosphate + ADP + H(+) [RHEA:27473]
  D-glycero-beta-D-manno-heptose 1-phosphate + ATP + H(+) = ADP-D-glycero-beta-D-manno-heptose + diphosphate [RHEA:27465]
  Evidence for the pathway: by sequence model
Step 3 of 4: Bifunctional protein HldE, gene hldE (ECP_3141), UniProt Q0TD55, EC 2.7.1.167, 2.7.7.70
  D-glycero-beta-D-manno-heptose 7-phosphate + ATP = D-glycero-beta-D-manno-heptose 1,7-bisphosphate + ADP + H(+) [RHEA:27473]
  D-glycero-beta-D-manno-heptose 1-phosphate + ATP + H(+) = ADP-D-glycero-beta-D-manno-heptose + diphosphate [RHEA:27465]
  Function: Catalyzes the phosphorylation of D-glycero-D-manno-heptose 7-phosphate at the C-1 position to selectively form D-glycero-beta-D-manno-heptose-1,7-bisphosphate.
  Function: Catalyzes the ADP transfer from ATP to D-glycero-beta-D-manno-heptose 1-phosphate, yielding ADP-D-glycero-beta-D-manno-heptose.
  Evidence for the pathway: by sequence model
Step 4 of 4: ADP-L-glycero-D-manno-heptose-6-epimerase, gene hldD (ECP_3719), UniProt Q0TBI8, EC 5.1.3.20
  ADP-D-glycero-beta-D-manno-heptose = ADP-L-glycero-beta-D-manno-heptose [RHEA:17577]
  Cofactors: NADP(+)
  Evidence for the pathway: by sequence model

Pathway: ADP-L-glycero-beta-D-manno-heptose biosynthesis (nucleotide-sugar biosynthesis) in Escherichia coli O6:K15:H31 (strain 536 / UPEC).
